2,3-Dihydroxy-2'-carboxybiphenyl (cpd14979) in ModelSEED biochemistry

formula C13H9O4, charge -1, mass 229.0; SMILES O=C([O-])c1ccccc1-c1cccc(O)c1O; InChIKey ZEPICJFODWLEJX-UHFFFAOYSA-M

Synonyms: 3-2-carboxyphenylcatechol; CPC

KEGG C16263; MetaCyc 3-2-CARBOXYPHENYLCATECHOL

Formed in:
- H2O + 1-Hydro-1,1a-dihydroxy-9-fluorenone => 3 H+ + 2,3-Dihydroxy-2'-carboxybiphenyl (rxn07607, EC 1.3.-.-)
- H2O + NAD + 1-Hydro-1,1a-dihydroxy-9-fluorenone => NADH + 2 H+ + 2,3-Dihydroxy-2'-carboxybiphenyl (rxn23793)
Consumed in:
- O2 + 2,3-Dihydroxy-2'-carboxybiphenyl => H+ + 2-Hydroxy-6-oxo-6-(2-carboxyphenyl)-hexa-2,4-dienoate (rxn07608, EC 1.13.-.-)
- O2 + 2,3-Dihydroxy-2'-carboxybiphenyl => H+ + 2-hydroxy-6-(2-carboxyphenyl)-6-oxo-2,4-hexadienoate (rxn23794)